HIP1
Organism: Homo sapiens
Identifier: O00291
Protein name: Huntingtin-interacting protein 1

Regulation collected from pathway and interaction resources:
- HTT (Huntingtin) acts on HIP1 [BioGRID, CancerCellMap, Cui2007, HINT, HPRD, IntAct, KEGG, Lit-BM-17, NetPath, SPIKE, Wang; PMID 11063258, 12781365, 9147654, 22835334, 9140394, 15383276, 17500595, 32814053, 16713569]
- EGFR (Epidermal growth factor receptor) acts on HIP1 [BioGRID, PhosphoSite; PMID 17440072, 23836884]
- AP2A2+AP2B1+AP2M1+AP2S1 complex activates HIP1 [SIGNOR; PMID 11517213]
- MYC (Myc proto-oncogene protein) inhibits HIP1 [SPIKE; PMID 17093053]
- AR (Androgen receptor) regulates transcription of HIP1 [HTRIdb; PMID 20610535]
- GLI2 (Transcription activator GLI2) induces transcription of HIP1 [Pavlidis2021; PMID 16571352]
- GLI3 (Transcription activator GLI3) represses transcription of HIP1 [Pavlidis2021; PMID 16571352]
- TFAP2A (Transcription factor AP-2-alpha) induces transcription of HIP1 [RegNetwork, TRED, TRRUST, DoRothEA confidence A; PMID 11517213]
- hsa-miR-1272 targets the mRNA of HIP1 [miRTarBase; PMID 32069895]
- hsa-miR-204-5p targets the mRNA of HIP1 [miRTarBase; PMID 32463958]
- Phosphorylation at Tyr152 by EGFR [PhosphoSite]
- Binding partners, no direction known: AKR1C2 [Cui2007, Wang]; AP2A1 [HPRD, SPIKE; PMID 11517213, 11532990]; CLTA [HPRD, SPIKE; PMID 11889126, 15533940]; CLTB [HINT, HPRD, SPIKE; PMID 15533941, 18790740, 1189126, 15533940]; CLTC [BioGRID, HINT, HPRD, LMPID, Lit-BM-17, SPIKE; PMID 11517213, 11532990, 11604514, 22820750, 11889126, 26496610, 15383276, 11577110, 25241761]; CLTCL1 [IntAct, SPIKE; PMID 11517213]; EIF6 [HPRD, SPIKE; PMID 16169070]; GLS2 [HINT, HuRI, IntAct; PMID 33961781, 32296183]; HIP1 [BioGRID, HINT, HPRD, NetPath; PMID 15533940, 17257618, 18155047, 11063258, 11517213, 18790740, 20179344, 12781365]; HIP1R [HINT, HPRD; PMID 11063258, 11889126, 33961781, 35271311]; LITAF [HuRI, IntAct; PMID 32296183, 32814053]; PFDN1 [HPRD, SPIKE; PMID 16169070]; RPS10 [HPRD, SPIKE; PMID 16169070]

Intercellular roles and location: intracellular
NetPath pathways: Epidermal growth factor receptor (EGFR)